Pathway: thiamine diphosphate biosynthesis
Organism: Salmonella choleraesuis (strain SC-B67)

Class: Cofactor biosynthesis

Member: Phosphomethylpyrimidine synthase, gene thiC (SCH_4045), UniProt Q57H61, EC 4.1.99.17
  5-amino-1-(5-phospho-beta-D-ribosyl)imidazole + S-adenosyl-L-methionine = 4-amino-2-methyl-5-(phosphooxymethyl)pyrimidine + CO + 5'-deoxyadenosine + formate + L-methionine + 3 H(+) [RHEA:24840]
  Cofactors: [4Fe-4S] cluster
  Evidence for the pathway: by sequence model
Member: Thiazole synthase, gene thiG (SCH_4042), UniProt Q57H64, EC 2.8.1.10
  [ThiS sulfur-carrier protein]-C-terminal-Gly-aminoethanethioate + 2-iminoacetate + 1-deoxy-D-xylulose 5-phosphate = [ThiS sulfur-carrier protein]-C-terminal Gly-Gly + 2-[(2R,5Z)-2-carboxy-4-methylthiazol-5(2H)-ylidene]ethyl phosphate + 2 H2O + H(+) [RHEA:26297]
  Location: Cytoplasm
  Function: Catalyzes the rearrangement of 1-deoxy-D-xylulose 5-phosphate (DXP) to produce the thiazole phosphate moiety of thiamine. Sulfur is provided by the thiocarboxylate moiety of the carrier protein ThiS. In vitro, sulfur can be provided by H(2)S.
  Evidence for the pathway: by sequence model
Member: tRNA sulfurtransferase, gene thiI (SCH_0466), UniProt Q57SD9, EC 2.8.1.4
  [ThiI sulfur-carrier protein]-S-sulfanyl-L-cysteine + a uridine in tRNA + 2 reduced [2Fe-2S]-[ferredoxin] + ATP + H(+) = [ThiI sulfur-carrier protein]-L-cysteine + a 4-thiouridine in tRNA + 2 oxidized [2Fe-2S]-[ferredoxin] + AMP + diphosphate [RHEA:24176]
  [ThiS sulfur-carrier protein]-C-terminal Gly-Gly-AMP + S-sulfanyl-L-cysteinyl-[cysteine desulfurase] + AH2 = [ThiS sulfur-carrier protein]-C-terminal-Gly-aminoethanethioate + L-cysteinyl-[cysteine desulfurase] + A + AMP + 2 H(+) [RHEA:43340]
  Location: Cytoplasm
  Function: Catalyzes the ATP-dependent transfer of a sulfur to tRNA to produce 4-thiouridine in position 8 of tRNAs, which functions as a near-UV photosensor. Also catalyzes the transfer of sulfur to the sulfur carrier protein ThiS, forming ThiS-thiocarboxylate. This is a step in the synthesis of thiazole, in the thiamine biosynthesis pathway. The sulfur is donated as persulfide by IscS.
  Evidence for the pathway: by sequence model

Sub-pathway: 4-methyl-5-(2-phosphoethyl)-thiazole from 5-(2-hydroxyethyl)-4-methylthiazole
Step 1 of 1: Hydroxyethylthiazole kinase, gene thiM (SCH_2162), UniProt Q57MJ3, EC 2.7.1.50
  5-(2-hydroxyethyl)-4-methylthiazole + ATP = 4-methyl-5-(2-phosphooxyethyl)-thiazole + ADP + H(+) [RHEA:24212]
  Cofactors: Mg(2+)
  Function: Catalyzes the phosphorylation of the hydroxyl group of 4-methyl-5-beta-hydroxyethylthiazole (THZ).
  Evidence for the pathway: by sequence model

Sub-pathway: thiamine phosphate from 4-amino-2-methyl-5-diphosphomethylpyrimidine and 4-methyl-5-(2-phosphoethyl)-thiazole
Step 1 of 1: Thiamine-phosphate synthase, gene thiE (SCH_4044), UniProt Q57H62, EC 2.5.1.3
  2-[(2R,5Z)-2-carboxy-4-methylthiazol-5(2H)-ylidene]ethyl phosphate + 4-amino-2-methyl-5-(diphosphooxymethyl)pyrimidine + 2 H(+) = thiamine phosphate + CO2 + diphosphate [RHEA:47844]
  2-(2-carboxy-4-methylthiazol-5-yl)ethyl phosphate + 4-amino-2-methyl-5-(diphosphooxymethyl)pyrimidine + 2 H(+) = thiamine phosphate + CO2 + diphosphate [RHEA:47848]
  4-methyl-5-(2-phosphooxyethyl)-thiazole + 4-amino-2-methyl-5-(diphosphooxymethyl)pyrimidine + H(+) = thiamine phosphate + diphosphate [RHEA:22328]
  Cofactors: Mg(2+)
  Evidence for the pathway: by sequence model

Sub-pathway: thiamine phosphate from thiamine
Step 1 of 1: Thiamine kinase, gene thiK (SCH_1158), UniProt Q57QE7, EC 2.7.1.89
  thiamine + ATP => thiamine phosphate + ADP + H(+) [RHEA:12012]
  Evidence for the pathway: by sequence model
